Rnu6atac (MGI:MGI:3799637)
Organism: Mus musculus
Type: Gene Ontology causal activity model

Annotated activities:
- MGI:3799637 has no recorded molecular function [no data found: GO_REF:0000015]
- MGI:3799637 acts causally upstream of or within RNA splicing, via transesterification reactions [direct assay: PMID 16957280]
- MGI:3799637 acts causally upstream of or within mRNA splicing, via spliceosome [direct assay: PMID 16957280]
Other statements:
- MGI:3799637 (located in nucleus) [direct assay: PMID 16957280]
- MGI:3799637 (part of small nuclear ribonucleoprotein complex) [direct assay: PMID 16957280]